EXOSC6
Organism: Homo sapiens
Identifier: Q5RKV6
Protein name: Exosome complex component MTR3

Regulation collected from pathway and interaction resources:
1. CREB1 (Cyclic AMP-responsive element-binding protein 1) induces transcription of EXOSC6 [TFactS; PMID 14973073]
2. Binding partners, no direction known: C1QBP [HPRD, SPIKE; PMID 15231747, 16713569]; EXOSC1 [HINT, Lit-BM-17; PMID 12419256, 17174896, 25043052, 26496610, 29906447, 30047866, 33961781, 15231747]; EXOSC10 [HINT, HPRD, Lit-BM-17; PMID 21255825, 29906447, 15231747]; EXOSC2 [HINT, HPRD; PMID 17174896, 26496610, 29906447, 30047866, 33961781, 11719186]; EXOSC4 [HINT, HPRD; PMID 11719186, 20531386, 26496610, 33961781]; EXOSC5 [HINT, HPRD; PMID 11719186, 26496610, 29906447, 30047866, 33961781]; EXOSC7 [HINT, HPRD, Lit-BM-17; PMID 11719186, 12419256, 17174896, 29906447, 30047866, 33961781, 15231747, 26186194]; EXOSC8 [HINT, HPRD, Lit-BM-17; PMID 11719186, 12419256, 17174896, 29906447, 30047866, 15231747]; EXOSC9 [HINT, HPRD; PMID 11719186, 12788944, 26496610, 29906447]; MPHOSPH6 [HINT, HPRD; PMID 28877463, 33961781, 11719186]; MTREX [HINT, HPRD; PMID 11719186, 15231747]; NUDT21 [HPRD, SPIKE; PMID 15231747, 16713569]; SRSF3 [HPRD, SPIKE; PMID 15231747, 16713569]

Intercellular roles and location: intracellular, transmembrane